Organism: Homo sapiens
EC: 3.6.4.12
Location: Nucleus
General function: Involved in DNA binding
Specific function: Acts as component of the MCM2-7 complex (MCM complex) which is the putative replicative helicase essential for 'once per cell cycle' DNA replication initiation and elongation in eukaryotic cells. The active ATPase sites in the MCM2-7 ring are formed through the interaction surfaces of two neighboring subunits such that a critical structure of a conserved arginine finger motif is provided in trans relative to the ATP-binding site of the Walker A box of the adjacent subunit. The six ATPase active sites, however, are likely to contribute differentially to the complex helicase activity.
Domains: MCM (PF00493)

## Associated metabolites
Atorvastatin; Adenosine triphosphate; Water; ADP; Phosphate

## Pathways
Cell cycle (map04110); DNA replication (map03030)

## Gene Ontology
Biological process: S phase of mitotic cell cycle; G1/S transition of mitotic cell cycle; DNA strand elongation involved in DNA replication; DNA replication initiation; M/G1 transition of mitotic cell cycle; cell cycle checkpoint; DNA unwinding involved in replication
Cellular component: MCM complex; nucleoplasm
Component: nucleus; intracellular membrane-bounded organelle; membrane-bounded organelle; organelle
Function: nucleic acid binding; binding; nucleoside binding; purine nucleoside binding; adenyl nucleotide binding; adenyl ribonucleotide binding; atp binding; dna binding
Molecular function: ATP binding; single-stranded DNA binding; DNA helicase activity
Process: macromolecule metabolic process; dna-dependent dna replication initiation; metabolic process; dna replication; dna metabolic process; cellular macromolecule metabolic process

## References
PMID 14702039, PMID 15489334, PMID 19608861, PMID 18669648, PMID 19690332, PMID 19413330, PMID 17525332, PMID 16964243, PMID 11788828, PMID 9286856, PMID 9516426, PMID 8977093, PMID 11095689, PMID 17116885, PMID 17159977

Protein: DNA replication licensing factor MCM6 (gene MCM6, UniProt Q14566, HMDBP10785, locus 2q21); also called p105MCM